Organism: Bos taurus
Type: enzyme
General function: Involved in GTP binding

Associated metabolites:
Guanine

Protein: Guanine nucleotide binding protein alpha subunit (gene Gnas, UniProt Q6U8D6, BMDBP02195, locus 13q22)